MNXR121677: glycosylceramidase

Reaction: D-glucose + genistein = genistein 7-O-beta-D-glucoside + H2O
Mass and charge balanced.
EC numbers: 3.2.1.62 (glycosylceramidase)

The same reaction in each source database:
- MetaCyc RXN-3590: genistin + H2O => genistein + D-glucopyranose + H+
- ModelSEED rxn43211: H2O + genistin = D-Glucose + H+ + Genistein
